Causal activity model. Organism: Danio rerio.

1. activity of sumf1 [PMID 35721514]
   is causally upstream of or within sulfolipid metabolic process [PMID 35721514]
2. activity of sumf1 [PMID 35721514]
   is causally upstream of or within glycosaminoglycan metabolic process [PMID 35721514]
3. activity of sumf1 [PMID 35721514]
   is causally upstream of or within cranial skeletal system development [PMID 35721514]
4. activity of sumf1 [PMID 35721514]
   is causally upstream of or within regulation of cartilage development [PMID 35721514]
5. activity of sumf1 [PMID 35721514]
   is causally upstream of or within microglia development [PMID 35721514]
Other statements:
- molecular_function
- sulfolipid metabolic process
- sumf1

Gene products: sumf1

Model: Regulation of cartilage development enabled by sumf1 Drer